# XylR regulon

Organism: Sinorhizobium meliloti 1021
Source: RegPrecise 3
Regulator type: Transcription factor
Regulation mode: repressor
Size: 4 genes in 2 operons
Method: comparative genomics reconstruction; positions are relative to the first gene's start codon

Regulated operons:
- xylR. Site: TTTTTCTCGACAGTCGAGAAAAT at -293 (score 5.5). Genes: xylR (SMb20901): Xylose repressor XylR, ROK family.
- xylF-xylH-xylG. Site: ATTTTCTCGACTGTCGAGAAAAA at -115 (score 5.5). Genes: xylF (SMb20902): Xylose ABC transporter, periplasmic xylose-binding protein XylF; xylH (SMb20903): Xylose ABC transporter, permease protein XylH; xylG (SMb20904): Xylose ABC transporter, ATP-binding protein XylG.

Biological process: Xylose utilization
Effector: Xylose
Regulator family: ROK
Regulator locus tag: SMb20901
Regulog: XylR - Rhizobiales
